# SULT2A1
Organism: Homo sapiens
Protein name: Sulfotransferase 2A1

Receptors in cell-cell communication lists:
PPARA (Peroxisome proliferator-activated receptor alpha): listed by OmniPath ligrecextra
PPARD (Peroxisome proliferator-activated receptor delta): listed by OmniPath ligrecextra
PPARG (Peroxisome proliferator-activated receptor gamma): listed by OmniPath ligrecextra